ZEB2: pathway-derived functional interactions
Reactome functional interaction network. Organism: Homo sapiens.

ZEB2 acts on and is inhibited (-) by [activation, inhibition] BHLHE22, FOXF1, OTX2, PRDM8.
ZEB2 is acted on by [expression control] NRF1, SMAD1, ZNF274.
ZEB2 is functionally linked, without direction, to [same complex, shared input] SP1.
ZEB2 is functionally linked, without direction, to [same reaction] HEYL, HOXC8, ILF3, POU3F1, SNAI1, SOX2, ZNF521.